Pathway figure: Simulation of the treatment pathway in the model
Paper: Net health benefit of mavacamten for the treatment of Chinese patients with obstructive hypertrophic cardiomyopathy: a model-based economic evaluation. Han Bao, et al. Front Pharmacol. 2025;16(NA). PMC12615438, F2

Caption: The simulation of the treatment pathway in the model. NYHA, New York Heart Association; BB/CCB, beta-blockers and calcium channel blockers; SRT, septural reduction therapy
